MNXR108259: 4-cresol,NADPH:oxogen oxidoreductase (2-hydroxylating)

Reaction: H(+) + O2 + NADPH + 4-methylphenol = NADP(+) + 4-methylcatechol + H2O
Mass and charge balanced.
Compounds:
- H(+) (MNXM1; mnx:PROTON), H, charge 1, SMILES [H+]
- O2 (MNXM735438; chebi:15379), O2, charge 0, SMILES O=O
- NADPH (MNXM738702; chebi:57783), C21H26N7O17P3, charge -4, SMILES NC(=O)C1=CN([C@@H]2O[C@H](COP(=O)([O-])OP(=O)([O-])OC[C@H]3O[C@@H](N4C=NC5=C4N=CN=C5N)[C@H](OP(=O)([O-])[O-])[C@@H]3O)[C@@H](O)[C@H]2O)C=CC1
- 4-methylphenol (MNXM828; chebi:17847), C7H8O, charge 0, SMILES CC1=CC=C(O)C=C1
- NADP(+) (MNXM5; chebi:58349), C21H25N7O17P3, charge -3, SMILES NC(=O)C1=CC=C[N+]([C@@H]2O[C@H](COP(=O)([O-])OP(=O)([O-])OC[C@H]3O[C@@H](N4C=NC5=C4N=CN=C5N)[C@H](OP(=O)([O-])[O-])[C@@H]3O)[C@@H](O)[C@H]2O)=C1
- 4-methylcatechol (MNXM961; chebi:17254), C7H8O2, charge 0, SMILES CC1=CC(O)=C(O)C=C1
- H2O (WATER; mnx:WATER), H2O, charge 0, SMILES [H]O[H]
EC numbers: 1.14.13.7 (phenol 2-monooxygenase (NADPH))

The same reaction in each source database:
- KEGG R03568 (4-cresol,NADPH:oxogen oxidoreductase (2-hydroxylating)): 4-Cresol + Oxygen + NADPH + H+ <=> 4-Methylcatechol + NADP+ + H2O
- ModelSEED rxn11985 (4-Cresol,NADPH:oxogen oxidoreductase (2-hydroxylating); R03568): NADPH + O2 + H+ + p-Cresol = H2O + NADP + 4-Methylcatechol
